Chenodeoxycholic Acid (part 10 of 11)
Homo sapiens, Comparative Toxicogenomics Database, MeSH D002635

- [Cyclosporine co-treated with Glycochenodeoxycholic Acid co-treated with Deoxycholic Acid co-treated with Chenodeoxycholic Acid co-treated with Glycodeoxycholic Acid co-treated with Glycocholic Acid] results in decreased expression of SLC10A1 mRNA (PMID 32152650)
- [Glycochenodeoxycholic Acid co-treated with Chenodeoxycholic Acid co-treated with Deoxycholic Acid co-treated with Glycodeoxycholic Acid co-treated with Glycocholic Acid] results in decreased expression of SLC10A1 mRNA (PMID 32152650)
- [Glycochenodeoxycholic Acid co-treated with Deoxycholic Acid co-treated with Chenodeoxycholic Acid co-treated with Glycodeoxycholic Acid co-treated with Glycocholic Acid co-treated with 6-hydroxy-5-((p- sulfophenyl)azo)-2-naphthalenesulfonic acid disodium salt] results in decreased expression of SLC10A1 mRNA (PMID 33819548)
- [Glycochenodeoxycholic Acid co-treated with Deoxycholic Acid co-treated with Chenodeoxycholic Acid co-treated with Glycodeoxycholic Acid co-treated with Glycocholic Acid co-treated with Acetaminophen] results in decreased expression of SLC10A1 mRNA (PMID 33819548)
- [Glycochenodeoxycholic Acid co-treated with Deoxycholic Acid co-treated with Chenodeoxycholic Acid co-treated with Glycodeoxycholic Acid co-treated with Glycocholic Acid co-treated with Tartrazine] results in decreased expression of SLC10A1 mRNA (PMID 33819548)
- [Glycochenodeoxycholic Acid co-treated with Deoxycholic Acid co-treated with Chenodeoxycholic Acid co-treated with Glycodeoxycholic Acid co-treated with Glycocholic Acid co-treated with Triclosan] results in decreased expression of SLC10A1 mRNA (PMID 33819548)
- [Glycochenodeoxycholic Acid co-treated with Deoxycholic Acid co-treated with Chenodeoxycholic Acid co-treated with Glycodeoxycholic Acid co-treated with Glycocholic Acid] results in decreased expression of SLC10A1 mRNA (PMID 33819548)
- [nefazodone co-treated with Glycochenodeoxycholic Acid co-treated with Deoxycholic Acid co-treated with Chenodeoxycholic Acid co-treated with Glycodeoxycholic Acid co-treated with Glycocholic Acid] results in decreased expression of SLC10A1 mRNA (PMID 32152650)
- SLC10A1 protein results in increased uptake of Chenodeoxycholic Acid (PMID 34079822)
- Sodium deficiency inhibits the reaction [SLC10A1 protein results in increased uptake of Chenodeoxycholic Acid] (PMID 34079822)
- Chenodeoxycholic Acid inhibits the reaction [SLC10A2 protein results in increased transport of Taurocholic Acid] (PMID 25466967)
- SLC10A2 protein results in increased uptake of Chenodeoxycholic Acid (PMID 34079822)
- Sodium deficiency inhibits the reaction [SLC10A2 protein results in increased uptake of Chenodeoxycholic Acid] (PMID 34079822)
- [Glycochenodeoxycholic Acid co-treated with Deoxycholic Acid co-treated with Chenodeoxycholic Acid co-treated with Glycodeoxycholic Acid co-treated with Glycocholic Acid co-treated with Acetaminophen] results in decreased expression of SLC10A7 mRNA (PMID 33819548)
- [Glycochenodeoxycholic Acid co-treated with Deoxycholic Acid co-treated with Chenodeoxycholic Acid co-treated with Glycodeoxycholic Acid co-treated with Glycocholic Acid co-treated with Cyclosporine] results in increased expression of SLC10A7 mRNA (PMID 33819548)
- [Glycochenodeoxycholic Acid co-treated with Deoxycholic Acid co-treated with Chenodeoxycholic Acid co-treated with Glycodeoxycholic Acid co-treated with Glycocholic Acid co-treated with nefazodone] results in increased expression of SLC10A7 mRNA (PMID 33819548)
- [Glycochenodeoxycholic Acid co-treated with Deoxycholic Acid co-treated with Chenodeoxycholic Acid co-treated with Glycodeoxycholic Acid co-treated with Glycocholic Acid co-treated with Acetaminophen] results in increased expression of SLC12A2 mRNA (PMID 33819548)
- [Glycochenodeoxycholic Acid co-treated with Deoxycholic Acid co-treated with Chenodeoxycholic Acid co-treated with Glycodeoxycholic Acid co-treated with Glycocholic Acid co-treated with Cyclosporine] results in decreased expression of SLC12A2 mRNA (PMID 33819548)
- [Glycochenodeoxycholic Acid co-treated with Deoxycholic Acid co-treated with Chenodeoxycholic Acid co-treated with Glycodeoxycholic Acid co-treated with Glycocholic Acid co-treated with Acetaminophen] results in decreased expression of SLC17A1 mRNA (PMID 33819548)
- [Glycochenodeoxycholic Acid co-treated with Deoxycholic Acid co-treated with Chenodeoxycholic Acid co-treated with Glycodeoxycholic Acid co-treated with Glycocholic Acid co-treated with Atazanavir Sulfate] results in decreased expression of SLC17A1 mRNA (PMID 33819548)
- [Glycochenodeoxycholic Acid co-treated with Deoxycholic Acid co-treated with Chenodeoxycholic Acid co-treated with Glycodeoxycholic Acid co-treated with Glycocholic Acid co-treated with Cyclosporine] results in decreased expression of SLC17A1 mRNA (PMID 33819548)
- [Acetaminophen co-treated with Glycochenodeoxycholic Acid co-treated with Deoxycholic Acid co-treated with Chenodeoxycholic Acid co-treated with Glycodeoxycholic Acid co-treated with Glycocholic Acid] results in increased expression of SLC1A4 mRNA (PMID 34589561)
- [Glycochenodeoxycholic Acid co-treated with Deoxycholic Acid co-treated with Chenodeoxycholic Acid co-treated with Glycodeoxycholic Acid co-treated with Glycocholic Acid co-treated with 6-hydroxy-5-((p- sulfophenyl)azo)-2-naphthalenesulfonic acid disodium salt] results in decreased expression of SLC22A1 mRNA (PMID 33819548)
- [Glycochenodeoxycholic Acid co-treated with Deoxycholic Acid co-treated with Chenodeoxycholic Acid co-treated with Glycodeoxycholic Acid co-treated with Glycocholic Acid co-treated with Acetaminophen] results in decreased expression of SLC22A1 mRNA (PMID 33819548)
- [Glycochenodeoxycholic Acid co-treated with Deoxycholic Acid co-treated with Chenodeoxycholic Acid co-treated with Glycodeoxycholic Acid co-treated with Glycocholic Acid co-treated with Atazanavir Sulfate] results in decreased expression of SLC22A1 mRNA (PMID 33819548)
- [Glycochenodeoxycholic Acid co-treated with Deoxycholic Acid co-treated with Chenodeoxycholic Acid co-treated with Glycodeoxycholic Acid co-treated with Glycocholic Acid co-treated with Cyclosporine] results in decreased expression of SLC22A1 mRNA (PMID 33819548)
- [Glycochenodeoxycholic Acid co-treated with Deoxycholic Acid co-treated with Chenodeoxycholic Acid co-treated with Glycodeoxycholic Acid co-treated with Glycocholic Acid co-treated with nefazodone] results in decreased expression of SLC22A1 mRNA (PMID 33819548)
- [Glycochenodeoxycholic Acid co-treated with Deoxycholic Acid co-treated with Chenodeoxycholic Acid co-treated with Glycodeoxycholic Acid co-treated with Glycocholic Acid co-treated with Tartrazine] results in decreased expression of SLC22A1 mRNA (PMID 33819548)
- [Glycochenodeoxycholic Acid co-treated with Deoxycholic Acid co-treated with Chenodeoxycholic Acid co-treated with Glycodeoxycholic Acid co-treated with Glycocholic Acid] results in decreased expression of SLC22A1 mRNA (PMID 33819548, 34589561)
- [Tartrazine co-treated with Glycochenodeoxycholic Acid co-treated with Deoxycholic Acid co-treated with Chenodeoxycholic Acid co-treated with Glycodeoxycholic Acid co-treated with Glycocholic Acid] results in decreased expression of SLC22A1 mRNA (PMID 34589561)
- [Triclosan co-treated with Glycochenodeoxycholic Acid co-treated with Deoxycholic Acid co-treated with Chenodeoxycholic Acid co-treated with Glycodeoxycholic Acid co-treated with Glycocholic Acid] results in decreased expression of SLC22A1 mRNA (PMID 34589561)
- [Tartrazine co-treated with Glycochenodeoxycholic Acid co-treated with Deoxycholic Acid co-treated with Chenodeoxycholic Acid co-treated with Glycodeoxycholic Acid co-treated with Glycocholic Acid] results in decreased expression of SLC22A7 mRNA (PMID 34589561)
- Chenodeoxycholic Acid inhibits the reaction [SLC27A5 protein results in increased uptake of Fatty Acids] (PMID 22531947)
- [Tartrazine co-treated with Glycochenodeoxycholic Acid co-treated with Deoxycholic Acid co-treated with Chenodeoxycholic Acid co-treated with Glycodeoxycholic Acid co-treated with Glycocholic Acid] results in decreased expression of SLC2A2 mRNA (PMID 34589561)
- [Glycochenodeoxycholic Acid co-treated with Deoxycholic Acid co-treated with Chenodeoxycholic Acid co-treated with Glycodeoxycholic Acid co-treated with Glycocholic Acid co-treated with Cyclosporine] results in increased expression of SLC35B1 mRNA (PMID 33819548)
- [Glycochenodeoxycholic Acid co-treated with Deoxycholic Acid co-treated with Chenodeoxycholic Acid co-treated with Glycodeoxycholic Acid co-treated with Glycocholic Acid co-treated with nefazodone] results in increased expression of SLC35B1 mRNA (PMID 33819548)
- [Tartrazine co-treated with Glycochenodeoxycholic Acid co-treated with Deoxycholic Acid co-treated with Chenodeoxycholic Acid co-treated with Glycodeoxycholic Acid co-treated with Glycocholic Acid] results in increased expression of SLC39A8 mRNA (PMID 34589561)
- [Acetaminophen co-treated with Glycochenodeoxycholic Acid co-treated with Deoxycholic Acid co-treated with Chenodeoxycholic Acid co-treated with Glycodeoxycholic Acid co-treated with Glycocholic Acid] results in increased expression of SLC4A7 mRNA (PMID 34589561)
- [6-hydroxy-5-((p- sulfophenyl)azo)-2-naphthalenesulfonic acid disodium salt co-treated with Glycochenodeoxycholic Acid co-treated with Deoxycholic Acid co-treated with Chenodeoxycholic Acid co-treated with Glycodeoxycholic Acid co-treated with Glycocholic Acid] results in increased expression of SLC51A mRNA (PMID 34589561)
- 7-hydroxytheonellasterol inhibits the reaction [Chenodeoxycholic Acid results in increased expression of SLC51A mRNA] (PMID 22291955)
- [Atazanavir Sulfate co-treated with Glycochenodeoxycholic Acid co-treated with Deoxycholic Acid co-treated with Chenodeoxycholic Acid co-treated with Glycodeoxycholic Acid co-treated with Glycocholic Acid] results in increased expression of SLC51A mRNA (PMID 32152650)
- [Calcitriol co-treated with Chenodeoxycholic Acid] results in decreased expression of SLC51A mRNA (PMID 19562681)
- Chenodeoxycholic Acid promotes the reaction [Oxygen deficiency results in increased expression of SLC51A mRNA] (PMID 24703425)
- epigallocatechin gallate inhibits the reaction [Chenodeoxycholic Acid results in increased expression of SLC51A mRNA] (PMID 22178739)
- [Glycochenodeoxycholic Acid co-treated with Deoxycholic Acid co-treated with Chenodeoxycholic Acid co-treated with Glycodeoxycholic Acid co-treated with Glycocholic Acid] results in increased expression of SLC51A mRNA (PMID 32152650, 34589561)
- Oxygen deficiency promotes the reaction [Chenodeoxycholic Acid results in increased expression of SLC51A mRNA] (PMID 24703425)
- [Triclosan co-treated with Glycochenodeoxycholic Acid co-treated with Deoxycholic Acid co-treated with Chenodeoxycholic Acid co-treated with Glycodeoxycholic Acid co-treated with Glycocholic Acid] results in increased expression of SLC51A mRNA (PMID 34589561)
- [6-hydroxy-5-((p- sulfophenyl)azo)-2-naphthalenesulfonic acid disodium salt co-treated with Glycochenodeoxycholic Acid co-treated with Deoxycholic Acid co-treated with Chenodeoxycholic Acid co-treated with Glycodeoxycholic Acid co-treated with Glycocholic Acid] results in increased expression of SLC51B mRNA (PMID 34589561)
- [Atazanavir Sulfate co-treated with Glycochenodeoxycholic Acid co-treated with Deoxycholic Acid co-treated with Chenodeoxycholic Acid co-treated with Glycodeoxycholic Acid co-treated with Glycocholic Acid] results in increased expression of SLC51B mRNA (PMID 32152650)
- [Calcitriol co-treated with Chenodeoxycholic Acid] results in decreased expression of SLC51B mRNA (PMID 19562681)
- [Cyclosporine co-treated with Glycochenodeoxycholic Acid co-treated with Deoxycholic Acid co-treated with Chenodeoxycholic Acid co-treated with Glycodeoxycholic Acid co-treated with Glycocholic Acid] results in increased expression of SLC51B mRNA (PMID 32152650)
- epigallocatechin gallate inhibits the reaction [Chenodeoxycholic Acid results in increased expression of SLC51B mRNA] (PMID 22178739)
- [Glycochenodeoxycholic Acid co-treated with Deoxycholic Acid co-treated with Chenodeoxycholic Acid co-treated with Glycodeoxycholic Acid co-treated with Glycocholic Acid] results in increased expression of SLC51B mRNA (PMID 32152650, 34589561)
- [nefazodone co-treated with Glycochenodeoxycholic Acid co-treated with Deoxycholic Acid co-treated with Chenodeoxycholic Acid co-treated with Glycodeoxycholic Acid co-treated with Glycocholic Acid] results in increased expression of SLC51B mRNA (PMID 32152650)
- [Triclosan co-treated with Glycochenodeoxycholic Acid co-treated with Deoxycholic Acid co-treated with Chenodeoxycholic Acid co-treated with Glycodeoxycholic Acid co-treated with Glycocholic Acid] results in increased expression of SLC51B mRNA (PMID 34589561)
- [Tartrazine co-treated with Glycochenodeoxycholic Acid co-treated with Deoxycholic Acid co-treated with Chenodeoxycholic Acid co-treated with Glycodeoxycholic Acid co-treated with Glycocholic Acid] results in increased expression of SLC5A3 mRNA (PMID 34589561)
- [Acetaminophen co-treated with Glycochenodeoxycholic Acid co-treated with Deoxycholic Acid co-treated with Chenodeoxycholic Acid co-treated with Glycodeoxycholic Acid co-treated with Glycocholic Acid] results in increased expression of SLC7A11 mRNA (PMID 34589561)
- [Atazanavir Sulfate co-treated with Glycochenodeoxycholic Acid co-treated with Deoxycholic Acid co-treated with Chenodeoxycholic Acid co-treated with Glycodeoxycholic Acid co-treated with Glycocholic Acid] results in decreased expression of SLCO1B1 mRNA (PMID 32152650)
- [Cyclosporine co-treated with Glycochenodeoxycholic Acid co-treated with Deoxycholic Acid co-treated with Chenodeoxycholic Acid co-treated with Glycodeoxycholic Acid co-treated with Glycocholic Acid] results in decreased expression of SLCO1B1 mRNA (PMID 32152650)
- [Glycochenodeoxycholic Acid co-treated with Chenodeoxycholic Acid co-treated with Deoxycholic Acid co-treated with Glycodeoxycholic Acid co-treated with Glycocholic Acid] results in decreased expression of SLCO1B1 mRNA (PMID 32152650)
- [Glycochenodeoxycholic Acid co-treated with Deoxycholic Acid co-treated with Chenodeoxycholic Acid co-treated with Glycodeoxycholic Acid co-treated with Glycocholic Acid co-treated with Acetaminophen] results in decreased expression of SLCO1B1 mRNA (PMID 33819548)
- [Glycochenodeoxycholic Acid co-treated with Deoxycholic Acid co-treated with Chenodeoxycholic Acid co-treated with Glycodeoxycholic Acid co-treated with Glycocholic Acid co-treated with Atazanavir Sulfate] results in decreased expression of SLCO1B1 mRNA (PMID 33819548)
- [Glycochenodeoxycholic Acid co-treated with Deoxycholic Acid co-treated with Chenodeoxycholic Acid co-treated with Glycodeoxycholic Acid co-treated with Glycocholic Acid co-treated with Cyclosporine] results in decreased expression of SLCO1B1 mRNA (PMID 33819548)
- [Glycochenodeoxycholic Acid co-treated with Deoxycholic Acid co-treated with Chenodeoxycholic Acid co-treated with Glycodeoxycholic Acid co-treated with Glycocholic Acid co-treated with nefazodone] results in decreased expression of SLCO1B1 mRNA (PMID 33819548)
- [Glycochenodeoxycholic Acid co-treated with Deoxycholic Acid co-treated with Chenodeoxycholic Acid co-treated with Glycodeoxycholic Acid co-treated with Glycocholic Acid co-treated with Tartrazine] results in decreased expression of SLCO1B1 mRNA (PMID 33819548)
- [Glycochenodeoxycholic Acid co-treated with Deoxycholic Acid co-treated with Chenodeoxycholic Acid co-treated with Glycodeoxycholic Acid co-treated with Glycocholic Acid co-treated with Triclosan] results in decreased expression of SLCO1B1 mRNA (PMID 33819548)
- [Glycochenodeoxycholic Acid co-treated with Deoxycholic Acid co-treated with Chenodeoxycholic Acid co-treated with Glycodeoxycholic Acid co-treated with Glycocholic Acid] results in decreased expression of SLCO1B1 mRNA (PMID 33819548)
- [nefazodone co-treated with Glycochenodeoxycholic Acid co-treated with Deoxycholic Acid co-treated with Chenodeoxycholic Acid co-treated with Glycodeoxycholic Acid co-treated with Glycocholic Acid] results in decreased expression of SLCO1B1 mRNA (PMID 32152650)
- SLCO1B1 protein results in increased transport of Chenodeoxycholic Acid analog (PMID 29933103)
- [Glycochenodeoxycholic Acid co-treated with Deoxycholic Acid co-treated with Chenodeoxycholic Acid co-treated with Glycodeoxycholic Acid co-treated with Glycocholic Acid co-treated with Acetaminophen] results in decreased expression of SLCO1B3 mRNA (PMID 33819548)
- SLCO1B3 protein results in increased transport of Chenodeoxycholic Acid (PMID 18648741)
- [Acetaminophen co-treated with Glycochenodeoxycholic Acid co-treated with Deoxycholic Acid co-treated with Chenodeoxycholic Acid co-treated with Glycodeoxycholic Acid co-treated with Glycocholic Acid] results in increased expression of SLFN5 mRNA (PMID 34589561)
- [Atazanavir Sulfate co-treated with Glycochenodeoxycholic Acid co-treated with Deoxycholic Acid co-treated with Chenodeoxycholic Acid co-treated with Glycodeoxycholic Acid co-treated with Glycocholic Acid] results in increased expression of SOD2 mRNA (PMID 32152650)
- [Cyclosporine co-treated with Glycochenodeoxycholic Acid co-treated with Deoxycholic Acid co-treated with Chenodeoxycholic Acid co-treated with Glycodeoxycholic Acid co-treated with Glycocholic Acid] results in increased expression of SOD2 mRNA (PMID 32152650)
- [Glycochenodeoxycholic Acid co-treated with Deoxycholic Acid co-treated with Chenodeoxycholic Acid co-treated with Glycodeoxycholic Acid co-treated with Glycocholic Acid co-treated with 6-hydroxy-5-((p- sulfophenyl)azo)-2-naphthalenesulfonic acid disodium salt] results in increased expression of SOD2 mRNA (PMID 33819548)
- [Glycochenodeoxycholic Acid co-treated with Deoxycholic Acid co-treated with Chenodeoxycholic Acid co-treated with Glycodeoxycholic Acid co-treated with Glycocholic Acid co-treated with Acetaminophen] results in increased expression of SOD2 mRNA (PMID 33819548)
- [Glycochenodeoxycholic Acid co-treated with Deoxycholic Acid co-treated with Chenodeoxycholic Acid co-treated with Glycodeoxycholic Acid co-treated with Glycocholic Acid co-treated with Tartrazine] results in increased expression of SOD2 mRNA (PMID 33819548)
- [Glycochenodeoxycholic Acid co-treated with Deoxycholic Acid co-treated with Chenodeoxycholic Acid co-treated with Glycodeoxycholic Acid co-treated with Glycocholic Acid co-treated with Triclosan] results in increased expression of SOD2 mRNA (PMID 33819548)
- [nefazodone co-treated with Glycochenodeoxycholic Acid co-treated with Deoxycholic Acid co-treated with Chenodeoxycholic Acid co-treated with Glycodeoxycholic Acid co-treated with Glycocholic Acid] results in increased expression of SOD2 mRNA (PMID 32152650)
- [Glycochenodeoxycholic Acid co-treated with Deoxycholic Acid co-treated with Chenodeoxycholic Acid co-treated with Glycodeoxycholic Acid co-treated with Glycocholic Acid co-treated with Acetaminophen] results in decreased expression of SORL1 mRNA (PMID 33819548)
- [Glycochenodeoxycholic Acid co-treated with Deoxycholic Acid co-treated with Chenodeoxycholic Acid co-treated with Glycodeoxycholic Acid co-treated with Glycocholic Acid co-treated with Atazanavir Sulfate] results in decreased expression of SORL1 mRNA (PMID 33819548)
- [Glycochenodeoxycholic Acid co-treated with Deoxycholic Acid co-treated with Chenodeoxycholic Acid co-treated with Glycodeoxycholic Acid co-treated with Glycocholic Acid co-treated with Cyclosporine] results in decreased expression of SORL1 mRNA (PMID 33819548)
- [Glycochenodeoxycholic Acid co-treated with Deoxycholic Acid co-treated with Chenodeoxycholic Acid co-treated with Glycodeoxycholic Acid co-treated with Glycocholic Acid co-treated with nefazodone] results in decreased expression of SORL1 mRNA (PMID 33819548)
- [Glycochenodeoxycholic Acid co-treated with Deoxycholic Acid co-treated with Chenodeoxycholic Acid co-treated with Glycodeoxycholic Acid co-treated with Glycocholic Acid co-treated with Tartrazine] results in decreased expression of SORL1 mRNA (PMID 33819548)
- [6-hydroxy-5-((p- sulfophenyl)azo)-2-naphthalenesulfonic acid disodium salt co-treated with Glycochenodeoxycholic Acid co-treated with Deoxycholic Acid co-treated with Chenodeoxycholic Acid co-treated with Glycodeoxycholic Acid co-treated with Glycocholic Acid] results in decreased expression of SPC25 mRNA (PMID 34589561)
- [Glycochenodeoxycholic Acid co-treated with Deoxycholic Acid co-treated with Chenodeoxycholic Acid co-treated with Glycodeoxycholic Acid co-treated with Glycocholic Acid] results in decreased expression of SPP2 mRNA (PMID 34589561)
- [Triclosan co-treated with Glycochenodeoxycholic Acid co-treated with Deoxycholic Acid co-treated with Chenodeoxycholic Acid co-treated with Glycodeoxycholic Acid co-treated with Glycocholic Acid] results in decreased expression of SPP2 mRNA (PMID 34589561)
- [Glycochenodeoxycholic Acid co-treated with Deoxycholic Acid co-treated with Chenodeoxycholic Acid co-treated with Glycodeoxycholic Acid co-treated with Glycocholic Acid] results in increased expression of SPX mRNA (PMID 34589561)
- [Atazanavir Sulfate co-treated with Glycochenodeoxycholic Acid co-treated with Deoxycholic Acid co-treated with Chenodeoxycholic Acid co-treated with Glycodeoxycholic Acid co-treated with Glycocholic Acid] results in increased expression of SQSTM1 mRNA (PMID 32152650)
- [Cyclosporine co-treated with Glycochenodeoxycholic Acid co-treated with Deoxycholic Acid co-treated with Chenodeoxycholic Acid co-treated with Glycodeoxycholic Acid co-treated with Glycocholic Acid] results in increased expression of SQSTM1 mRNA (PMID 32152650)
- [nefazodone co-treated with Glycochenodeoxycholic Acid co-treated with Deoxycholic Acid co-treated with Chenodeoxycholic Acid co-treated with Glycodeoxycholic Acid co-treated with Glycocholic Acid] results in increased expression of SQSTM1 mRNA (PMID 32152650)
- [Glycochenodeoxycholic Acid co-treated with Deoxycholic Acid co-treated with Chenodeoxycholic Acid co-treated with Glycodeoxycholic Acid co-treated with Glycocholic Acid co-treated with Acetaminophen] results in decreased expression of SREBF1 mRNA (PMID 33819548)
- [Glycochenodeoxycholic Acid co-treated with Deoxycholic Acid co-treated with Chenodeoxycholic Acid co-treated with Glycodeoxycholic Acid co-treated with Glycocholic Acid co-treated with Atazanavir Sulfate] results in decreased expression of SREBF1 mRNA (PMID 33819548)
- [Glycochenodeoxycholic Acid co-treated with Deoxycholic Acid co-treated with Chenodeoxycholic Acid co-treated with Glycodeoxycholic Acid co-treated with Glycocholic Acid co-treated with Cyclosporine] results in decreased expression of SREBF1 mRNA (PMID 33819548)
- [Glycochenodeoxycholic Acid co-treated with Deoxycholic Acid co-treated with Chenodeoxycholic Acid co-treated with Glycodeoxycholic Acid co-treated with Glycocholic Acid co-treated with nefazodone] results in decreased expression of SREBF1 mRNA (PMID 33819548)
- [Glycochenodeoxycholic Acid co-treated with Deoxycholic Acid co-treated with Chenodeoxycholic Acid co-treated with Glycodeoxycholic Acid co-treated with Glycocholic Acid co-treated with Tartrazine] results in decreased expression of SREBF1 mRNA (PMID 33819548)
- [Glycochenodeoxycholic Acid co-treated with Deoxycholic Acid co-treated with Chenodeoxycholic Acid co-treated with Glycodeoxycholic Acid co-treated with Glycocholic Acid co-treated with Atazanavir Sulfate] results in increased expression of SRP72 mRNA (PMID 33819548)
- [Glycochenodeoxycholic Acid co-treated with Deoxycholic Acid co-treated with Chenodeoxycholic Acid co-treated with Glycodeoxycholic Acid co-treated with Glycocholic Acid co-treated with Cyclosporine] results in increased expression of SRP72 mRNA (PMID 33819548)
- [Glycochenodeoxycholic Acid co-treated with Deoxycholic Acid co-treated with Chenodeoxycholic Acid co-treated with Glycodeoxycholic Acid co-treated with Glycocholic Acid co-treated with nefazodone] results in increased expression of SRP72 mRNA (PMID 33819548)
- [Cyclosporine co-treated with Glycochenodeoxycholic Acid co-treated with Deoxycholic Acid co-treated with Chenodeoxycholic Acid co-treated with Glycodeoxycholic Acid co-treated with Glycocholic Acid] results in increased expression of STIP1 mRNA (PMID 32152650)
- [Acetaminophen co-treated with Glycochenodeoxycholic Acid co-treated with Deoxycholic Acid co-treated with Chenodeoxycholic Acid co-treated with Glycodeoxycholic Acid co-treated with Glycocholic Acid] results in increased expression of STON2 mRNA (PMID 34589561)
- [Glycochenodeoxycholic Acid co-treated with Deoxycholic Acid co-treated with Chenodeoxycholic Acid co-treated with Glycodeoxycholic Acid co-treated with Glycocholic Acid] results in decreased expression of SULT1E1 mRNA (PMID 34589561)
- [Triclosan co-treated with Glycochenodeoxycholic Acid co-treated with Deoxycholic Acid co-treated with Chenodeoxycholic Acid co-treated with Glycodeoxycholic Acid co-treated with Glycocholic Acid] results in decreased expression of SULT1E1 mRNA (PMID 34589561)
- [Acetaminophen co-treated with Glycochenodeoxycholic Acid co-treated with Deoxycholic Acid co-treated with Chenodeoxycholic Acid co-treated with Glycodeoxycholic Acid co-treated with Glycocholic Acid] results in decreased expression of SULT2A1 mRNA (PMID 34589561)
- [Atazanavir Sulfate co-treated with Glycochenodeoxycholic Acid co-treated with Deoxycholic Acid co-treated with Chenodeoxycholic Acid co-treated with Glycodeoxycholic Acid co-treated with Glycocholic Acid] results in decreased expression of SULT2A1 mRNA (PMID 32152650)
- [Cyclosporine co-treated with Glycochenodeoxycholic Acid co-treated with Deoxycholic Acid co-treated with Chenodeoxycholic Acid co-treated with Glycodeoxycholic Acid co-treated with Glycocholic Acid] results in decreased expression of SULT2A1 mRNA (PMID 32152650)
- [Glycochenodeoxycholic Acid co-treated with Deoxycholic Acid co-treated with Chenodeoxycholic Acid co-treated with Glycodeoxycholic Acid co-treated with Glycocholic Acid co-treated with 6-hydroxy-5-((p- sulfophenyl)azo)-2-naphthalenesulfonic acid disodium salt] results in decreased expression of SULT2A1 mRNA (PMID 33819548)
- [Glycochenodeoxycholic Acid co-treated with Deoxycholic Acid co-treated with Chenodeoxycholic Acid co-treated with Glycodeoxycholic Acid co-treated with Glycocholic Acid co-treated with Acetaminophen] results in decreased expression of SULT2A1 mRNA (PMID 33819548)
- [Glycochenodeoxycholic Acid co-treated with Deoxycholic Acid co-treated with Chenodeoxycholic Acid co-treated with Glycodeoxycholic Acid co-treated with Glycocholic Acid co-treated with Tartrazine] results in decreased expression of SULT2A1 mRNA (PMID 33819548)
- [Glycochenodeoxycholic Acid co-treated with Deoxycholic Acid co-treated with Chenodeoxycholic Acid co-treated with Glycodeoxycholic Acid co-treated with Glycocholic Acid co-treated with Triclosan] results in decreased expression of SULT2A1 mRNA (PMID 33819548)
- [Glycochenodeoxycholic Acid co-treated with Deoxycholic Acid co-treated with Chenodeoxycholic Acid co-treated with Glycodeoxycholic Acid co-treated with Glycocholic Acid] results in decreased expression of SULT2A1 mRNA (PMID 33819548, 34589561)
- [nefazodone co-treated with Glycochenodeoxycholic Acid co-treated with Deoxycholic Acid co-treated with Chenodeoxycholic Acid co-treated with Glycodeoxycholic Acid co-treated with Glycocholic Acid] results in decreased expression of SULT2A1 mRNA (PMID 32152650)
- SULT2A1 protein results in increased sulfation of Chenodeoxycholic Acid (PMID 20102295)
- [Tartrazine co-treated with Glycochenodeoxycholic Acid co-treated with Deoxycholic Acid co-treated with Chenodeoxycholic Acid co-treated with Glycodeoxycholic Acid co-treated with Glycocholic Acid] results in decreased expression of SULT2A1 mRNA (PMID 34589561)
- [Triclosan co-treated with Glycochenodeoxycholic Acid co-treated with Deoxycholic Acid co-treated with Chenodeoxycholic Acid co-treated with Glycodeoxycholic Acid co-treated with Glycocholic Acid] results in decreased expression of SULT2A1 mRNA (PMID 34589561)
- [Acetaminophen co-treated with Glycochenodeoxycholic Acid co-treated with Deoxycholic Acid co-treated with Chenodeoxycholic Acid co-treated with Glycodeoxycholic Acid co-treated with Glycocholic Acid] results in increased expression of TAC1 mRNA (PMID 34589561)
- [Glycochenodeoxycholic Acid co-treated with Deoxycholic Acid co-treated with Chenodeoxycholic Acid co-treated with Glycodeoxycholic Acid co-treated with Glycocholic Acid] results in increased expression of TBX3 mRNA (PMID 34589561)
- [Glycochenodeoxycholic Acid co-treated with Deoxycholic Acid co-treated with Chenodeoxycholic Acid co-treated with Glycodeoxycholic Acid co-treated with Glycocholic Acid] results in increased expression of TCEA2 mRNA (PMID 34589561)
- [Glycochenodeoxycholic Acid co-treated with Deoxycholic Acid co-treated with Chenodeoxycholic Acid co-treated with Glycodeoxycholic Acid co-treated with Glycocholic Acid co-treated with 6-hydroxy-5-((p- sulfophenyl)azo)-2-naphthalenesulfonic acid disodium salt] results in increased expression of TFPI mRNA (PMID 33819548)
- [Glycochenodeoxycholic Acid co-treated with Deoxycholic Acid co-treated with Chenodeoxycholic Acid co-treated with Glycodeoxycholic Acid co-treated with Glycocholic Acid co-treated with Acetaminophen] results in decreased expression of TFPI mRNA (PMID 33819548)
